Organism: Streptococcus pyogenes serotype M3 (strain ATCC BAA-595 / MGAS315)

Sub-pathway: GMP from XMP (L-Gln route)
Step 1 of 1: GMP synthase [glutamine-hydrolyzing], gene guaA (SpyM3_0845), UniProt P0DB54, EC 6.3.5.2
  XMP + L-glutamine + ATP + H2O = GMP + L-glutamate + AMP + diphosphate + 2 H(+) [RHEA:11680]
  Evidence for the pathway: by sequence model

Pathway: GMP biosynthesis (purine metabolism) in Streptococcus pyogenes serotype M3 (strain ATCC BAA-595 / MGAS315).
